# GTP-binding protein lepA (lepA, b2569, UniProt P60785)

Organism: Escherichia coli K-12 MG1655
EC: 3.6.5.n1
Location: Cell membrane. Periplasm
General function: Cell wall/membrane/envelope biogenesis

## Metabolites
Guanosine diphosphate; Guanosine triphosphate; Inorganic phosphate; Water

## Gene Ontology
Function: binding; catalytic activity; GTP binding; GTPase activity; guanyl nucleotide binding; guanyl ribonucleotide binding; hydrolase activity; hydrolase activity, acting on acid anhydrides; hydrolase activity, acting on acid anhydrides, in phosphorus-containing anhydrides; nucleoside-triphosphatase activity; nucleotide binding; purine nucleotide binding; pyrophosphatase activity

## References
PMID 9278503, PMID 16738553, PMID 2826164, PMID 2987248, PMID 2999765